Type: protein
Organism: Homo sapiens

Targets:
[this protein] up-regulates Translational_elongation (phenotype) (indirect). PMID 14709557
[this protein] up-regulates Translational_regulation (phenotype) (indirect). PMID 30082469
[this protein] up-regulates the activity of 80S_cytosolic_ribosome (complex) by binding. PMID 14709557

Regulator: EEF2
Identifier: P13639
Protein name: Elongation factor 2